Reaction: CTP:tRNA cytidylyltransferase
KEGG reaction R09384

Equation
tRNA with a 3' cytidine + CTP <=> tRNA with a 3' CC end + Diphosphate

Compounds
  Diphosphate (C00013, H4P2O7)
  CTP (C00063, C9H16N3O14P3)
  tRNA with a 3' cytidine (C19078, C14H21N3O11PR(C5H8O6PR)n)
  tRNA with a 3' CC end (C19080, C23H33N6O18P2R(C5H8O6PR)n)

Substrate-product pairs
  tRNA with a 3' cytidine / tRNA with a 3' CC end (RC00078)

Enzymes
  CCA tRNA nucleotidyltransferase (EC 2.7.7.72)

Orthologs
  tRNA nucleotidyltransferase (CCA-adding enzyme) (cca, K00974): human TRNT1; budding yeast CCA1; Arabidopsis AT1G22660; E. coli cca
  tRNA nucleotidyltransferase (CCA-adding enzyme) (cca, K07558)
